Cask (MGI:MGI:1309489)
GO-CAM causal activity model. Organism: Mus musculus.

Annotated activities:
- Cask acts causally upstream of or within positive regulation of calcium ion import [PMID 18054859]
- Cask acts causally upstream of or within calcium ion import (occurs in neuron) [PMID 18054859]
- Cask acts causally upstream of or within positive regulation of transcription by RNA polymerase II (input Grin2b) [PMID 15584924]
- Cask has neurexin family protein binding; occurs in brain [PMID 18054859]
- Cask has protein binding; input Lin7a [PMID 18054859]
- Cask has protein binding; input Cadm1 [PMID 12202822]
- Cask has protein binding; input Dlg1 [PMID 12351654]
- Cask has protein binding; input Cdk5 [PMID 18054859]
- Cask has protein binding; input Kirrel3 [PMID 16874800]
- Cask has protein binding; input Cdk5r1 [PMID 18054859]
- Cask has protein binding; input Apba1 [PMID 18054859]
- Cask has protein binding; input Anks1b; occurs in hippocampal neuron [PMID 26085624]
- Cask has protein binding; input Ppfia2 [PMID 23791195]
- Cask has protein binding; input Cacna1b [PMID 18054859]
- Cask has protein binding; input Cask [PMID 16186258]
- Cask has protein binding; input Larp6 [PMID 19096764]
- Cask has protein binding; input Cntnap4 [PMID 12093160]
Other statements:
- Cask (located in basolateral plasma membrane (part of metanephros; part of epithelial cell)) [PMID 16105026]
- Cask (located in basolateral plasma membrane) [PMID 12351654]
- Cask (located in cytosol) [PMID 12202822]
- Cask (located in membrane) [PMID 18054859]
- Cask (located in synapse (part of brain)) [PMID 16186258]
- Cask (located in synapse) [PMID 12202822]